Caption: The crosstalk between platelet-activating factor, HIV-1, inflammation, immunity, and chronic comorbidities. Overall, in chronic HIV-1 infection there is a vicious cycle of increased systemic inflammation, coagulation, immune activation, increased production of oxidized lipids and platelet-activating factor that may directly affect cells and tissues and lead to end-organ disease (1). Platelet-activating factor may exert both pro-inflammatory and anti-inflammatory effects, depending on the biologic context (, ). In chronic HIV-1 infection, the pro-inflammatory effects are more prominent since there is chronic activation of the platelet-activating factor pathway that may result in increased lysophosphatidylcholine formation (2). It is known to increase coagulation and systemic inflammation, affect the pathogenesis of many comorbidities including atherogenesis (), and cause immunomodulation (, ; ) (1). In addition, there is a dynamic cross-talk between HIV-1 and platelet-activating factor since HIV-1 affects the platelet-activating factor pathway and vice versa (3). Anti-retroviral therapy may also directly affect the platelet-activating factor pathway. Platelet-activating factor has direct effects on vascular permeability, atherogenesis (, ) as well as the overall angiogenesis (4). Platelet-activating factor is a neurotoxin that also mediates HIV-infected macrophage-astroglia interactions and HIV-associated neurocognitive disorder pathogenesis (5). Platelet-activating factor can also cause immunomodulation and affect immune activation through direct effects on granulocytes, monocytes/macrophages, lymphocytes, and dendritic cells (6). The above interactions are not limited to discrete pathways, but are part of interrelated multiple feedback loops. PAF: platelet-activating factor; ART: antiretroviral therapy; CVD: cardiovascular disease; HAND: HIV-associated neurocognitive disorder.
Paper: The Role of Platelet-Activating Factor in Chronic Inflammation, Immune Activation, and Comorbidities Associated with HIV Infection. Theodoros Kelesidis, et al. AIDS Rev. ;17(4):191-201. PMC5056589, F4
Pathway figure: The crosstalk between platelet-activating factor, HIV-1, inflammation, immunity, and chronic comorbidities
